Relations of Homo sapiens AGTR1 in Comparative Toxicogenomics Database, through Pathway Commons
This database curates links between chemicals and genes. Its gene-to-gene pairs are inferred by rule, often only because both genes are linked to the same chemical, so the cited papers may not show a direct effect.

AGTR1 catalyses a step that precedes the step catalysed by ABCB1 [PMID 22464980]; AGT [PMID 11549694, 12088862, 19371736, 20175999, 22100847, 22798349]; KCNJ5 [PMID 22798349]; NPPA [PMID 2434734, 2931268].
AGTR1 changes the state of AHR [PMID 18180859, 26599707, 29724254, 32376357]; AR [PMID 12970580, 24555532, 26599707]; AREG [PMID 22820758, 23159501, 23548138, 26599707]; ATF6 [PMID 19675143, 20554909, 26599707]; BAK1 [PMID 26599707, 28189646]; BCL2L1 [PMID 26599707, 28189646]; BID [PMID 12576300, 17265450, 26599707]; CASP1 [PMID 26599707, 28814068, 30878009, 31313453, 31836503, 33159583 and 2 more]; CASP3 [PMID 16946128, 20554909, 26472149, 26599707, 26867688, 27187980 and 10 more]; CASP9 [PMID 19675143, 26599707, 26867688, 32985769, 34718062]; CCL2 [PMID 10359894, 10919993, 17618502, 20026096, 20801209, 21652769 and 4 more]; CCL5 [PMID 10359894, 10919993, 26599707, 32487172]; CDKN2A [PMID 26599707, 31551408]; CRP [PMID 19675143, 26599707]; CSF2 [PMID 10051702, 10645887, 11694458, 17618502, 19460412, 20801209 and 6 more]; CSF3 [PMID 20026096, 26599707]; CXCL1 [PMID 23638009, 25219656, 26599707, 27377055, 28555929, 31822346]; CXCL8 [PMID 10051702, 10359894, 10919993, 15744755, 17450221, 17618502 and 30 more]; CYP1A1 [PMID 18180859, 26599707, 29724254, 32376357]; DNMT1 [PMID 26599707, 31551408]; DNMT3B [PMID 26599707, 31551408]; EP300 [PMID 17395887, 26599707]; EREG [PMID 26599707, 29703138]; ESR1 [PMID 15253042, 26599707]; EZH2 [PMID 26599707, 31551408].
AGTR1 changes the state of FGF2 [PMID 26599707, 31026735]; HSPA1A [PMID 19675143, 26599707]; IFNG [PMID 19159656, 26599707, 28253935, 29202419, 32620109]; IL10 [PMID 17618502, 23638009, 26588473, 26599707, 32620109]; IL13 [PMID 26599707, 32725971, 36549504]; IL17A [PMID 26599707, 31086988, 35670047]; IL18 [PMID 17630318, 26599707]; IL1A [PMID 21818627, 23962744, 26599707, 28341207, 29103985]; IL1B [PMID 15744755, 17618502, 18406506, 18700232, 20026096, 20801209 and 17 more]; IL24 [PMID 26599707, 29703138]; IL4 [PMID 19159656, 23618096, 26599707]; IL5 [PMID 26588473, 26599707, 32725971]; IL6 [PMID 11216681, 15744755, 17301066, 17450221, 17618502, 17630318 and 40 more]; IL7 [PMID 20026096, 26599707]; KDM2A [PMID 26599707, 31551408]; LYZ [PMID 26599707, 31301536]; MMP1 [PMID 19337515, 26599707, 29731195]; MMP2 [PMID 26179980, 26599707, 29559844]; MMP9 [PMID 26599707, 29716632, 35247514]; MUC5AC [PMID 26599707, 29787794]; NFKB1 [PMID 16890772, 26599707]; NOTCH1 [PMID 26599707, 33159583]; NR3C1 [PMID 11861974, 15774500]; NR3C2 [PMID 15362971, 15761029, 17105867, 22074142, 22798426, 25204689]; PARP1 [PMID 26599707, 27187980, 35303175].
AGTR1 changes the state of PDGFB [PMID 26599707, 28189646]; PTGS2 [PMID 17395887, 26599707]; PTK2 [PMID 16946128, 17680010, 19573573, 22273695, 24139157, 26599707 and 2 more]; RELA [PMID 16890772, 21665565, 26599707]; TET1 [PMID 26599707, 31551408]; TGFA [PMID 22820758, 24555532, 26599707]; TGFB1 [PMID 11216681, 15744755, 26599707]; TIMP1 [PMID 26599707, 29716632, 31743964]; TNF [PMID 8886760, 10919993, 15613243, 15744755, 16705808, 17301066 and 26 more]; TSG101 [PMID 22798426]; TSLP [PMID 18049884, 26599707, 31743964]; VEGFA [PMID 17630318, 26599707, 29703138, 31026735].
AGTR1 controls production of aldosterone.
AGTR1 has its expression controlled by ACE2 [PMID 26862037]; AGT [PMID 18060435]; ERN1 [PMID 28973481]; HIF1A [PMID 28973481]; INS [PMID 28628672]; TNF [PMID 18060435]; XBP1 [PMID 28973481].
AGTR1 is affected by (-)-epigallocatechin 3-gallate [PMID 22079256, 36162953]; 1-O-palmitoyl-2-O-(5-oxovaleryl)-sn-glycero-3-phosphocholine [PMID 16386258]; 1-naphthyl isothiocyanate [PMID 27344345]; 17beta-estradiol [PMID 15159206, 16097371, 20106945, 21632981]; 2,3,7,8-tetrachlorodibenzodioxine [PMID 20106945, 21632981, 22298810]; 2-palmitoylglycerol [PMID 37199045]; 3,3',4,4',5-pentachlorobiphenyl [PMID 14962509]; 3-isobutyl-1-methyl-7H-xanthine [PMID 28628672]; 4,4'-sulfonyldiphenol [PMID 31601247]; 8-Br-cAMP [PMID 22079614]; Arsenic Trioxide [PMID 26705709]; CGP 52608 [PMID 28238834]; Glucose [PMID 16452552, 29266779, 31655124, 34464088]; N(alpha)-methyl-L-tryptophan [PMID 31054353]; Platelet Activating Factor [PMID 16386258]; aflatoxin B1 [PMID 20106945, 22100608, 27153756]; aldehyde [PMID 25014914]; all-trans-retinoic acid [PMID 21934132, 23724009]; arsenite(3-) [PMID 23974009]; asbestos [PMID 22398240]; aspartame [PMID 31655124]; benzo[a]pyrene [PMID 27901495, 32234424]; bisphenol A [PMID 27685785, 28628672, 31601247]; butanal [PMID 26079696]; candesartan.
AGTR1 is affected by chromium(6+) [PMID 30690063]; cyclosporin A [PMID 20106945, 25562108, 27344345, 27989131]; dexamethasone [PMID 28628672]; dibutyl phthalate [PMID 37356649]; diminazene diaceturate [PMID 26862037]; enalaprilat dihydrate [PMID 16452552]; estriol [PMID 15159206]; formaldehyde [PMID 28937961]; fructose [PMID 31655124]; fulvestrant [PMID 31601247]; hydrogen peroxide [PMID 36162953]; indometacin [PMID 28628672]; irbesartan; lipopolysaccharide [PMID 26862037]; losartan [PMID 9124547, 15681704, 16894058, 18800454]; mercury dibromide [PMID 27188386]; nickel atom [PMID 25583101]; olmesartan [PMID 15302986, 15592575, 15867141, 16003179, 17208988]; paracetamol [PMID 21420995, 22230336]; paraquat [PMID 20035857]; pentanal [PMID 26079696]; potassium chromate [PMID 22079256, 22714537]; propanal [PMID 26079696]; quercetin [PMID 21632981]; rebaudioside A [PMID 31655124].
AGTR1 is affected by silicon dioxide [PMID 25895662]; silver molecular entity [PMID 29703973]; simvastatin [PMID 16157767, 17513949, 18475152]; sodium arsenite [PMID 22714537, 28973481]; steviol [PMID 31655124]; stevioside [PMID 31655124]; telmisartan; valproic acid [PMID 25979313, 28001369, 29154799]; valsartan; warfarin [PMID 36162953]; zinc oxide [PMID 27185063].
AGTR1 is in a complex with HIF1A; RORA; XBP1.